Eif2b2 (MGI:MGI:2145118)
Organism: Mus musculus
Type: Gene Ontology causal activity model

Annotated activities:
- Eif2b2 has GTP binding [sequence orthology: GO_REF:0000008]
Other statements:
- Eif2b2 (contributes to guanyl-nucleotide exchange factor activity) [sequence orthology: GO_REF:0000008]
- Eif2b2 (part of eukaryotic translation initiation factor 2B complex) [sequence orthology: GO_REF:0000008]